A biochemical reaction

[Equation]
4-(3-Methylbut-2-enyl)-L-tryptophan + S-Adenosyl-L-methionine <=> 4-Dimethylallyl-L-abrine + S-Adenosyl-L-homocysteine

[Compounds]
S-Adenosyl-L-methionine (C00019, C15H22N6O5S)
S-Adenosyl-L-homocysteine (C00021, C14H20N6O5S)
4-(3-Methylbut-2-enyl)-L-tryptophan (C04290, C16H20N2O2)
4-Dimethylallyl-L-abrine (C20410, C17H22N2O2)

[Substrate-product pairs]
S-Adenosyl-L-methionine / S-Adenosyl-L-homocysteine (RC00003)
4-(3-Methylbut-2-enyl)-L-tryptophan / 4-Dimethylallyl-L-abrine (RC00190)

[Pathways]
Indole alkaloid biosynthesis (map00901)
Metabolic pathways (map01100)
Biosynthesis of secondary metabolites (map01110)

[Modules]
Chanoclavine aldehyde biosynthesis, tryptophan => chanoclavine-I aldehyde (M00963)

This reaction is S-adenosyl-L-methionine:4-(3-methylbut-2-enyl)-L-tryptophan N-methyltransferase.
KEGG reaction R10166

[Enzymes]
4-dimethylallyltryptophan N-methyltransferase (EC 2.1.1.261)

[Orthologs]
4-dimethylallyltryptophan N-methyltransferase (FGAMT, K18884)

[Cross-references]
RHEA: 34438
